BCL2A1: innate immunity interactions
Curated in InnateDB. Organism: Homo sapiens.

- SPI1 physically associates with BCL2A1 promoter (physical association; BCL2A1 DNA). chromatin immunoprecipitation assay, myeloblast, promyelocytic leukemia cell line, PMID 20200559